Pathway figure: The presence of wild type p53 in hematological cancers improves the efficacy of combinational therapy targeting metabolism
Paper: The presence of wild type p53 in hematological cancers improves the efficacy of combinational therapy targeting metabolism. Nerea Allende-Vega, et al. Oncotarget. 2015 Aug 7;6(22):19228-19245. PMC4662487, F8

Caption: A. DCA activates AMPK/p53 pathway in response to oxidative stress. Wt p53 is phosphorylated and transcriptional activated by AMPKα leading to G1 cell cycle arrest and inhibition of glycolysis. p53 also increases AMPKβ gene expression, reinforcing the AMP-activated protein kinase (AMPK) response. B. DCA doesn't stop proliferation in absence of p53 or presence or mtp53. mtp53 gain of functions could be involved in tumour progression, drug resistance and inhibition of certain genes such as AMPK.
